# Unknown, shoot

Organism: Solanum lycopersicum
Source: GreenCells
Tissue: shoot

Markers from single-cell data (mRNA) (450):
- gene:Solyc11g065760.2
- gene:Solyc11g072840.1
- gene:Solyc05g054610.1
- gene:Solyc04g008820.3
- gene:Solyc10g084180.2
- gene:Solyc11g007930.1
- gene:Solyc11g073260.2
- gene:Solyc06g084430.4
- gene:Solyc07g025380.3
- gene:Solyc11g072860.2
- gene:Solyc11g073250.2
- gene:Solyc06g074790.2
- gene:Solyc06g005430.1
- gene:Solyc01g099410.3
- gene:Solyc01g074000.3
- gene:Solyc06g074780.1
- gene:Solyc09g082710.3
- gene:Solyc06g005420.1
- gene:Solyc11g066430.2
- gene:Solyc04g011390.1
- gene:Solyc04g007890.3
- gene:Solyc09g083380.4
- gene:Solyc09g010400.3
- gene:Solyc01g086820.4
- gene:Solyc12g087940.2
- gene:Solyc01g080600.4
- gene:Solyc12g056540.1
- gene:Solyc05g055440.1
- gene:Solyc02g077480.1
- gene:Solyc01g079110.4
- gene:Solyc10g006560.4
- gene:Solyc10g008910.1
- gene:Solyc06g075800.1
- gene:Solyc06g075830.2
- gene:Solyc12g005270.2
- gene:Solyc11g007920.1
- gene:Solyc06g060860.2
- gene:Solyc09g074300.1
- gene:Solyc06g075930.1
- gene:Solyc02g082700.3
- gene:Solyc06g072660.4
- gene:Solyc06g075850.1
- gene:Solyc06g050840.3
- gene:Solyc08g076820.3
- gene:Solyc02g063060.4
- gene:Solyc06g084020.4
- gene:Solyc07g008540.3
- gene:Solyc07g062100.4
- gene:Solyc08g074480.1
- gene:Solyc01g006400.4
- gene:Solyc09g066100.3
- gene:Solyc04g008500.4
- gene:Solyc01g091320.3
- gene:Solyc07g043390.4
- gene:Solyc12g100330.2
- gene:Solyc04g074580.1
- gene:Solyc06g008210.4
- gene:Solyc05g007180.3
- gene:Solyc06g075960.1
- gene:Solyc09g005260.4
- gene:Solyc07g043420.3
- gene:Solyc01g104950.4
- gene:Solyc04g080220.3
- gene:Solyc01g006100.4
- gene:Solyc02g091690.3
- gene:Solyc07g043460.3
- gene:Solyc11g006230.3
- gene:Solyc12g006470.2
- gene:Solyc08g078940.1
- gene:Solyc12g011455.1
- gene:Solyc01g091630.3
- gene:Solyc03g115050.3
- gene:Solyc03g071620.2
- gene:Solyc06g075250.3
- gene:Solyc04g055250.4
- gene:Solyc08g068490.3
- gene:Solyc12g021230.2
- gene:Solyc03g118410.3
- gene:Solyc07g065110.1
- gene:Solyc06g065970.1
- gene:Solyc03g121660.3
- gene:Solyc12g008530.2
- gene:Solyc03g121900.1
- gene:Solyc03g005460.4
- gene:Solyc01g081570.3
- gene:Solyc03g006220.4
- gene:Solyc06g048460.2
- gene:Solyc03g005220.4
- gene:Solyc06g072240.1
- gene:Solyc07g063600.3
- gene:Solyc04g012060.3
- gene:Solyc02g094330.3
- gene:Solyc02g071580.4
- gene:Solyc01g091010.3
- gene:Solyc05g009500.3
- gene:Solyc06g066750.3
- gene:Solyc07g006030.4
- gene:Solyc01g110340.4
- gene:Solyc03g005570.3
- gene:Solyc02g078150.4
- gene:Solyc12g009650.2
- gene:Solyc02g038690.1
- gene:Solyc02g094160.1
- gene:Solyc01g107410.3
- gene:Solyc10g079510.3
- gene:Solyc03g005780.3
- gene:Solyc04g045630.3
- gene:Solyc01g086690.2
- gene:Solyc12g098860.2
- gene:Solyc07g047840.2
- gene:Solyc01g103960.3
- gene:Solyc07g014730.3
- gene:Solyc06g082060.3
- gene:Solyc03g034220.3
- gene:Solyc03g097490.4
- gene:Solyc06g074200.4
- gene:Solyc05g023680.4
- gene:Solyc02g078400.3
- gene:Solyc02g094520.3
- gene:Solyc03g033390.3
- gene:Solyc10g006800.4
- gene:Solyc05g008480.4
- gene:Solyc06g068230.4
- gene:Solyc12g014150.3
- gene:Solyc01g074030.3
- gene:Solyc10g008350.4
- gene:Solyc04g008230.3
- gene:Solyc02g080990.2
- gene:Solyc05g007450.3
- gene:Solyc04g054180.4
- gene:Solyc01g066740.3
- gene:Solyc02g086250.4
- gene:Solyc08g077990.3
- gene:Solyc10g005470.3
- gene:Solyc12g099370.2
- gene:Solyc06g005750.3
- gene:Solyc05g008350.3
- gene:Solyc11g066160.1
- gene:Solyc08g069030.4
- gene:Solyc10g086570.3
- gene:Solyc07g053950.1
- gene:Solyc12g008490.2
- gene:Solyc07g025457.1
- gene:Solyc05g009380.4
- gene:Solyc02g085950.4
- gene:Solyc11g066410.2
- gene:Solyc09g007550.3
- gene:Solyc02g068070.4
- gene:Solyc01g107660.3
- gene:Solyc12g009110.3
- gene:Solyc02g070800.2
- gene:Solyc05g051500.4
- gene:Solyc02g069490.4
- gene:Solyc01g086640.2
- gene:Solyc02g066920.3
- gene:Solyc02g087980.3
- gene:Solyc12g150101.1
- gene:Solyc12g013510.1
- gene:Solyc05g013690.4
- gene:Solyc11g068910.3
- gene:Solyc11g042873.1
- gene:Solyc03g032130.4
- gene:Solyc06g072290.3
- gene:Solyc05g008400.4
- gene:Solyc04g015030.4
- gene:Solyc02g078380.3
- gene:Solyc02g070940.1
- gene:Solyc02g063150.3
- gene:Solyc01g067480.4
- gene:Solyc10g086580.2
- gene:Solyc08g079100.3
- gene:Solyc11g042950.1
- gene:Solyc11g005820.1
- gene:Solyc07g038160.4
- gene:Solyc04g079060.3
- gene:Solyc11g019910.1
- gene:Solyc07g053630.4
- gene:Solyc12g019710.1
- gene:Solyc05g009780.3
- gene:Solyc06g060340.3
- gene:Solyc10g083290.4
- gene:Solyc07g047850.3
- gene:Solyc09g065755.1
- gene:Solyc03g121060.4
- gene:Solyc11g013810.3
- gene:Solyc01g090200.4
- gene:Solyc01g087140.4
- gene:Solyc12g011450.2
- gene:Solyc06g061027.1
- gene:Solyc12g038430.3
- gene:Solyc04g080630.4
- gene:Solyc03g007030.3
- gene:Solyc03g005760.1
- gene:Solyc01g105050.3
- gene:Solyc10g051110.1
- gene:Solyc02g083280.4
- gene:Solyc04g082420.3
- gene:Solyc04g008260.3
- gene:Solyc12g099650.2
- gene:Solyc03g019890.3
- gene:Solyc11g068820.3
- gene:Solyc03g123590.4
- gene:Solyc01g066910.3
- gene:Solyc03g120640.3
- gene:Solyc01g006390.2
- gene:Solyc01g006700.3
- gene:Solyc08g077530.3
- gene:Solyc01g101240.4
- gene:Solyc03g093240.4
- gene:Solyc05g041530.3
- gene:Solyc08g061500.3
- gene:Solyc06g083870.3
- gene:Solyc10g008320.1
- gene:Solyc04g011380.4
- gene:Solyc03g005770.3
- gene:Solyc05g050630.4
- gene:Solyc12g098890.2
- gene:Solyc10g006230.3
- gene:Solyc11g005340.3
- gene:Solyc05g055110.4
- gene:Solyc10g009380.3
- gene:Solyc09g014890.3
- gene:Solyc11g007990.2
- gene:Solyc06g007170.4
- gene:Solyc06g066640.3
- gene:Solyc01g109040.4
- gene:Solyc09g076000.3
- gene:Solyc04g082010.1
- gene:Solyc05g013510.4
- gene:Solyc05g009990.4
- gene:Solyc04g049140.4
- gene:Solyc05g009370.4
- gene:Solyc03g120630.4
- gene:Solyc02g086740.1
- gene:Solyc01g103590.4
- gene:Solyc06g060140.4
- gene:Solyc05g053100.3
- gene:Solyc04g082680.3
- gene:Solyc09g090410.3
- gene:Solyc08g080120.3
- gene:Solyc04g057870.3
- gene:Solyc08g083350.4
- gene:Solyc06g019200.4
- gene:Solyc08g006930.3
- gene:Solyc02g086910.4
- gene:Solyc04g050540.4
- gene:Solyc03g097950.4
- gene:Solyc03g025530.3
- gene:Solyc06g082750.3
- gene:Solyc05g052710.3
- gene:Solyc05g056060.4
- gene:Solyc07g054780.1
- gene:Solyc10g086150.2
- gene:Solyc06g061070.3
- gene:Solyc05g016260.3
- gene:Solyc09g092260.4
- gene:Solyc06g007760.4
- gene:Solyc09g082060.3
- gene:Solyc06g063370.3
- gene:Solyc02g084360.3
- gene:Solyc03g093260.3
- gene:Solyc02g083835.1
- gene:Solyc10g082030.2
- gene:Solyc01g095430.3
- gene:Solyc02g087620.3
- gene:Solyc01g095900.4
- gene:Solyc02g071530.2
- gene:Solyc02g094640.4
- gene:Solyc09g009900.4
- gene:Solyc01g091370.4
- gene:Solyc01g080280.3
- gene:Solyc02g077770.3
- gene:Solyc03g097820.2
- gene:Solyc07g063510.3
- gene:Solyc10g044520.3
- gene:Solyc02g090090.3
- gene:Solyc08g013720.4
- gene:Solyc08g013670.3
- gene:Solyc06g065710.3
- gene:Solyc07g005510.3
- gene:Solyc09g065270.3
- gene:Solyc06g072470.4
- gene:Solyc03g078000.3
- gene:Solyc07g062190.4
- gene:Solyc02g071010.1
- gene:Solyc04g081730.3
- gene:Solyc00g500063.1
- gene:Solyc11g073130.2
- gene:Solyc09g082690.3
- gene:Solyc02g091560.3
- gene:Solyc07g066470.3
- gene:Solyc09g009940.3
- gene:Solyc01g103570.3
- gene:Solyc12g056650.2
- gene:Solyc01g107370.3
- gene:Solyc06g150138.1
- gene:Solyc05g026550.3
- gene:Solyc01g109090.2
- gene:Solyc02g078720.4
- gene:Solyc00g500022.1
- gene:Solyc07g055060.3
- gene:Solyc01g107330.4
- gene:Solyc12g007010.2
- gene:Solyc03g120850.4
- gene:Solyc06g073260.3
- gene:Solyc02g083250.3
- gene:Solyc06g051750.3
- gene:Solyc01g097970.4
- gene:Solyc08g082690.2
- gene:Solyc10g005640.4
- gene:Solyc09g007850.3
- gene:Solyc02g093630.3
- gene:Solyc08g067840.3
- gene:Solyc00g500034.1
- gene:Solyc11g072940.2
- gene:Solyc02g065500.4
- gene:Solyc02g079320.3
- gene:Solyc10g077120.3
- gene:Solyc12g096500.2
- gene:Solyc01g056780.3
- gene:Solyc02g068090.3
- gene:Solyc12g019100.2
- gene:Solyc03g115900.4
- gene:Solyc06g082980.3
- gene:Solyc02g080670.3
- gene:Solyc06g084090.4
- gene:Solyc04g077130.1
- gene:Solyc07g066150.1
- gene:Solyc06g065020.3
- gene:Solyc03g113240.3
- gene:Solyc12g013580.3
- gene:Solyc06g082070.3
- gene:Solyc08g078010.3
- gene:Solyc08g079180.3
- gene:Solyc01g010050.3
- gene:Solyc05g009570.3
- gene:Solyc07g045300.4
- gene:Solyc01g008930.4
- gene:Solyc09g010060.3
- gene:Solyc05g032660.4
- gene:Solyc04g080580.3
- gene:Solyc02g071030.2
- gene:Solyc04g079790.3
- gene:Solyc09g008650.3
- gene:Solyc02g087150.3
- gene:Solyc12g006320.3
- gene:Solyc02g032960.2
- gene:Solyc07g063960.3
- gene:Solyc02g094590.3
- gene:Solyc07g065050.4
- gene:Solyc10g007690.3
- gene:Solyc06g082950.4
- gene:Solyc06g048730.3
- gene:Solyc12g019550.2
- gene:Solyc11g020780.2
- gene:Solyc09g074650.3
- gene:Solyc04g009030.3
- gene:Solyc03g114930.3
- gene:Solyc04g056580.3
- gene:Solyc07g054430.3
- gene:Solyc01g112290.4
- gene:Solyc01g105030.3
- gene:Solyc02g072160.4
- gene:Solyc08g078610.4
- gene:Solyc08g080050.4
- gene:Solyc04g079310.4
- gene:Solyc09g065540.3
- gene:Solyc10g078750.2
- gene:Solyc12g011350.3
- gene:Solyc02g080660.3
- gene:Solyc06g068870.3
- gene:Solyc04g076845.1
- gene:Solyc06g073090.3
- gene:Solyc06g069170.4
- gene:Solyc11g008270.2
- gene:Solyc06g071960.4
- gene:Solyc06g060360.3
- gene:Solyc03g025150.4
- gene:Solyc12g041880.2
- gene:Solyc03g118120.3
- gene:Solyc00g500140.1
- gene:Solyc05g014310.3
- gene:Solyc11g045100.2
- gene:Solyc04g074640.4
- gene:Solyc06g084050.4
- gene:Solyc02g065400.3
- gene:Solyc08g074630.2
- gene:Solyc02g080160.4
- gene:Solyc12g006460.2
- gene:Solyc09g007560.4
- gene:Solyc07g006000.3
- gene:Solyc06g076660.3
- gene:Solyc10g049710.2
- gene:Solyc09g090570.2
- gene:Solyc04g051670.3
- gene:Solyc04g076880.3
- gene:Solyc10g006030.3
- gene:Solyc05g006170.4
- gene:Solyc02g069450.3
- gene:Solyc00g500085.1
- gene:Solyc12g008800.3
- gene:Solyc09g008130.3
- gene:Solyc03g111260.3
- gene:Solyc01g028870.3
- gene:Solyc07g005930.4
- gene:Solyc03g095220.3
- gene:Solyc05g009300.1
- gene:Solyc01g091780.4
- gene:Solyc05g006490.4
- gene:Solyc02g083810.4
- gene:Solyc04g077450.3
- gene:Solyc04g076740.3
- gene:Solyc07g062860.3
- gene:Solyc12g014390.3
- gene:Solyc02g077990.3
- gene:Solyc07g045540.4
- gene:Solyc04g071660.3
- gene:Solyc01g108600.3
- gene:Solyc03g081320.3
- gene:Solyc08g079830.4
- gene:Solyc06g084480.3
- gene:Solyc02g077220.3
- gene:Solyc01g096660.3
- gene:Solyc08g043180.3
- gene:Solyc11g066320.2
- gene:Solyc04g016260.3
- gene:Solyc05g012510.3
- gene:Solyc03g033310.4
- gene:Solyc00g500290.1
- gene:Solyc07g061900.3
- gene:Solyc08g007760.3
- gene:Solyc07g065090.2
- gene:Solyc10g011770.4
- gene:Solyc09g007830.3
- gene:Solyc11g030600.3
- gene:Solyc12g094620.3
- gene:Solyc07g054850.3
- gene:Solyc11g067080.3
- gene:Solyc01g006510.3
- gene:Solyc03g043760.4
- gene:Solyc07g064160.3
- gene:Solyc01g059920.4
- gene:Solyc11g072280.3
- gene:Solyc04g011360.3
- gene:Solyc01g079230.4
- gene:Solyc03g031600.3
- gene:Solyc03g005230.3
- gene:Solyc08g081370.1
- gene:Solyc08g077880.3
- gene:Solyc04g082140.3
